subpallium development enabled by foxg1a Drer
GO-CAM causal activity model. Organism: Danio rerio.

Activities:
1. activity of foxg1a [mutant phenotype: PMID 38378191]
   occurs in: telencephalon [PMID 38378191]
   part of: subpallium development (occurs in ventral telencephalon) [PMID 38378191]

Gene products: foxg1a